Regulon: PdhR regulon
Organism: Vibrio vulnificus CMCP6
Source: RegPrecise 3
Regulator type: Transcription factor
Regulation mode: repressor
Size: 4 genes in 1 operons
Method: comparative genomics reconstruction; positions are relative to the first gene's start codon
Biological process: Pyruvate metabolism
Effector: Pyruvate
Regulator family: GntR/Others
Regulator locus tag: VV1_1629
Regulog: PdhR - Vibrionales

Regulated operons:
Operon pdhR-aceE-aceF-lpdA
  Sites: ATTGGTAAGACCAAT at -182 (score 6.2); ATTGGTATTACCAAT at -44 (score 6.1)
  pdhR (VV1_1629): Transcriptional repressor for pyruvate dehydrogenase complex
  aceE (VV1_1630): Pyruvate dehydrogenase E1 component (EC 1.2.4.1)
  aceF (VV1_1631): Dihydrolipoamide acetyltransferase component of pyruvate dehydrogenase complex (EC 2.3.1.12)
  lpdA (VV1_1632): Dihydrolipoamide dehydrogenase of pyruvate dehydrogenase complex (EC 1.8.1.4)
